ZFP36 (ZFP36 zinc finger CCCH-type)
Homo sapiens, HTRIdb

Content: experimentally verified transcription factor binding to human genes, grouped by technique and paper

Electrophoretic Mobility Shift Assay, PMID 20335167 (1):
LATS2
